Reaction: UDP-N-acetyl-alpha-D-galactosamine (MNXM1100890) + Type IIIH glycolipid (MNXM728047) = UDP (MNXM1102128) + Type IIIA glycolipid (MNXM735710)
Not balanced or not checked.
Compounds:
- UDP-N-acetyl-alpha-D-galactosamine (MNXM1100890; chebi:67138), C17H25N3O17P2, charge -2, SMILES CC(=O)N[C@H]1[C@@H](OP(=O)([O-])OP(=O)([O-])OC[C@H]2O[C@@H](N3C=CC(=O)NC3=O)[C@H](O)[C@@H]2O)O[C@H](CO)[C@H](O)[C@@H]1O
- Type IIIH glycolipid (MNXM728047; biggM:fucgalacgalfuc12gal14acglcgalgluside_cho)
- UDP (MNXM1102128; chebi:58223), C9H11N2O12P2, charge -3, SMILES O=C1C=CN([C@@H]2O[C@H](COP(=O)([O-])OP(=O)([O-])[O-])[C@@H](O)[C@H]2O)C(=O)N1
- Type IIIA glycolipid (MNXM735710; biggM:acgalfucgalacgalfuc12gal14acglcgalgluside_cho)

The same reaction in each source database:
- BiGG: H+ + UDP C9H11N2O12P2 + Type IIIA glycolipid = UDP-N-acetyl-D-galactosamine + Type IIIH glycolipid

Names: ABO blood group (transferase A, alpha 1-3-N-acetylgalactosaminyltransferase; transferase B, alpha 1-3-galactosyltransferase); glycoprotein-fucosylgalactoside alpha-N-acetylgalactosaminyltransferase
EC numbers: 2.4.1.40 (glycoprotein-fucosylgalactoside alpha-N-acetylgalactosaminyltransferase)
Source identifiers: BiGG ABO5g_cho
MetaNetX MNXR152730
